# phosphatidylcholine cholinephosphohydrolase
KEGG reaction R01312

Equation
Phosphatidylcholine + H2O <=> 1,2-Diacyl-sn-glycerol + Choline phosphate

Compounds
- H2O (C00001, H2O)
- Phosphatidylcholine (C00157, C10H18NO8PR2)
- Choline phosphate (C00588, C5H15NO4P)
- 1,2-Diacyl-sn-glycerol (C00641, C5H6O5R2)

Substrate-product pairs
- Phosphatidylcholine / 1,2-Diacyl-sn-glycerol (RC00017)
- Phosphatidylcholine / Choline phosphate (RC00425)

Pathways
- Glycerophospholipid metabolism (map00564)
- Biosynthesis of secondary metabolites (map01110)

Enzymes
- phospholipase C (EC 3.1.4.3)

Orthologs
- phospholipase C (plc, K01114): Arabidopsis NPC1, NPC2, NPC4, NPC5, NPC6
- phospholipase C / alpha-toxin (plc, cpa, K16619)

Cross-references
- RHEA: 10607
